# L-Arabinose
KEGG compound C00259
Also called: L-Arabinopyranose

## Properties
* Formula: C5H10O5
* Exact mass: 150.0528
* Mol weight: 150.13

## Reactions
* ATP + L-Arabinose <=> ADP + beta-L-Arabinose 1-phosphate (R01754, EC 2.7.1.46)
* L-Arabinose + NAD+ <=> L-Arabinono-1,4-lactone + NADH + H+ (R01757, EC 1.1.1.376, 1.1.1.46)
* L-Arabitol + NAD+ <=> L-Arabinose + NADH + H+ (R01758, EC 1.1.1.21, 1.1.1.-)
* L-Arabitol + NADP+ <=> L-Arabinose + NADPH + H+ (R01759, EC 1.1.1.21, 1.1.1.-)
* beta-L-Arabinoside + H2O <=> Alcohol + L-Arabinose (R01760, EC 3.2.1.88)
* L-Arabinose <=> L-Ribulose (R01761, EC 5.3.1.4)
* Arabinan + H2O <=> Arabinan + L-Arabinose (R01762, EC 3.2.1.55)
* Pentosan + H2O <=> Pentosan + L-Arabinose (R04938, EC 3.2.1.-)
* L-Arabinose + NADP+ <=> L-Arabinono-1,4-lactone + NADPH + H+ (R10787, EC 1.1.1.376)

## Pathways
* Pentose and glucuronate interconversions (map00040)
* Ascorbate and aldarate metabolism (map00053)
* Amino sugar and nucleotide sugar metabolism (map00520)
* Metabolic pathways (map01100)
* Biosynthesis of nucleotide sugars (map01250)
* ABC transporters (map02010)

## Classification
* Compounds with biological roles > Carbohydrates > Monosaccharides > Aldoses

## Comment
* L-Arabinofuranose
* L-Arabinose (open-chain)
* alpha-L-Arabinopyranose
* beta-L-Arabinopyranose

## Cross-references
* CAS: 147-81-9
* PubChem: 3558
* ChEBI: 17535
* KNApSAcK: C00041349
* PDB-CCD: ARA[PDBj] ARB[PDBj]
* NIKKAJI: J231.471A
